Organism: Saccharomyces cerevisiae S288C
Source: YeastPathways SGD 22.5

Reaction steps:
1. O-acetyl-L-homoserine + L-cysteine => H+ + L-cystathionine + acetate
   follows step 4
2. L-cystathionine + H2O => ammonium + pyruvate + L-homocysteine (EC 4.4.1.13)
   enzyme: putative cystathionine beta-lyase, encoded by YHR112C
   enzyme: cysteine-S-conjugate beta-lyase, encoded by IRC7 (YFR055W)
   enzyme: cystathionine β-lyase, encoded by STR3 (YGL184C); cofactors: pyridoxal 5'-phosphate; evidence: experimental, PMID 10821189, 22572787
   follows step 3
3. L-homocysteine + L-serine <=> H2O + L-cystathionine (EC 4.2.1.22)
   enzyme: cystathionine β-synthase, encoded by CYS4 (YGR155W); cofactors: pyridoxal 5'-phosphate; Km L-serine 1900 µM, L-homocysteine 1000 µM; evidence: experimental, PMID 9346971, 11051561. Note: The specific activity of the yeast enzyme was found to be 597 and 838 U/mg at 30 and 37°C, respectively [PMID 11051561].
4. L-cystathionine + H2O => ammonium + 2-oxobutanoate + L-cysteine (EC 4.4.1.1)

Genes (6): YHR112C, IRC7, STR3, CYS4, STR2, CYS3

This is the pathway homocysteine and cysteine interconversion

Identifier: HOMOCYS-CYS-CONVERT
Synonyms: transsulfuration pathway
Pathway class: L-cysteine Biosynthesis
Part of: superpathway of sulfur amino acid biosynthesis (Saccharomyces cerevisiae)
Sub-pathways: L-cysteine biosynthesis III (from L-homocysteine)
Linked pathways: L-homocysteine -> L-homocysteine biosynthesis
References: PMID 9409150

Summary:
The metabolic interconversion of cysteine and homocysteine via formation of a cystathionine intermediate is known as the transsulfuration pathway. While the transsulfuration pathway proceeds in only one direction in many bacteria and fungi, S. cerevisiae encodes for both a forward and reverse version of the pathway and is able to convert cysteine and homocysteine to one or the other reversibly. In the forward pathway, cysteine reacts with O-acetylhomoserine in a reaction catalyzed by cystathionine -synthase to form cystathionine. Cystathionine is then cleaved by cystathionine -lyase, yielding pyruvate, ammonia, and homocysteine. In S. cerevisiae, cystathionine -synthase and -lyase are thought to be encoded by STR2 and STR3 respectively, due to their similarity to the aforementioned enzymes in other organisms and the inability of str2 or str3 null mutants to utilize cysteine as a sole sulfur source. In the reverse pathway, cystathionine -synthase (Cys4p) catalyzes the condensation of homocysteine and serine to form cystathionine. Cystathionine -lyase (Cys3p) then catalyzes hydrolysis of cystathionine to produce cysteine, -ketobutyrate, and ammonia.

The presence of two transsulfuration pathways in S. cerevisiae enables the cell to acquire methionine from cysteine and vice-versa by using homocysteine as an intermediate. Homocysteine derived from cysteine in the forward transsulfuration pathway can be converted to methionine, while homocysteine derived from methionine can be converted to cysteine via the reverse transsulfuration pathway. This enables S. cerevisiae to utilize methionine or cysteine as a sole source of sulfur.

References: [PMID 9409150][PMID 10821189][PMID 14967036][PMID 24291053]
